Pentamidine
Homo sapiens, Comparative Toxicogenomics Database, MeSH D010419

Pentamidine results in increased expression of mRNA:
- ASNS, DEPP1, FNDC4, HPN, INHBE, NR0B2, NUPR1, SERPINA3, WIPI1 (PMID 15342952)
- IFNGR1 (PMID 12803856)

Pentamidine results in decreased activity of protein:
- CYP2C19, CYP2C9, CYP2D6, CYP3A4 (PMID 11124226)
- ATM, KAT5, MRE11 (PMID 20144237)
- CYP1B1 (PMID 33814510)
- KCNH2 (PMID 21158687)

Pentamidine results in decreased expression of mRNA:
- FABP1, LSS, SLC2A3 (PMID 15342952)
- IL1B (PMID 29594315)

Pentamidine affects the localization of protein modified form:
- ATM, H2AX (PMID 20144237)

Pentamidine affects the expression of mRNA:
- HLA-DQB1 (PMID 25811541)

Pentamidine results in increased expression of protein:
- IFNGR1 (PMID 12803856)

Pentamidine affects the localization of protein:
- NBN (PMID 20144237)

Pentamidine results in increased activity of protein:
- NR1H4 (PMID 22414727)

Interactions in context:
- Pentamidine binds to and results in decreased activity of AR protein (PMID 25752796)
- [Pentamidine co-treated with lipopolysaccharide, E. coli O26-B6] results in decreased expression of CXCL8 mRNA (PMID 29594315)
- [Pentamidine co-treated with Ionomycin co-treated with Tetradecanoylphorbol Acetate] results in decreased expression of IFNG mRNA (PMID 29594315)
- [Pentamidine co-treated with Ionomycin co-treated with Tetradecanoylphorbol Acetate] results in decreased expression of IL2 mRNA (PMID 29594315)
- Pentamidine inhibits the reaction [KAT5 protein results in increased acetylation of TP53 protein] (PMID 20144237)
- Pentamidine affects the localization of and affects the activity of KCNH2 protein (PMID 15340016)
- Pentamidine affects the localization of and results in decreased activity of KCNH2 protein (PMID 15711590)
- Pentamidine inhibits the reaction [KCNH2 protein results in increased transport of Thallium] (PMID 21158687)
- Pentamidine inhibits the reaction [SLC22A2 protein results in increased uptake of 4-(4-dimethylaminostyryl)-1-methylpyridinium] (PMID 21599003)

Effects on cell and tissue processes:
- Pentamidine results in increased cell death, in HeLa Cells (PMID 20144237)
